Norsolorinic acid anthrone
KEGG compound C20453
Also called: Noranthrone; 2-Hexanoyl-1,3,6,8-tetrahydroxyanthracen-9(10H)-one

Properties
  Formula: C20H20O6
  Exact mass: 356.1260
  Mol weight: 356.37

Reactions
  Norsolorinic acid anthrone + Oxygen <=> Norsolorinic acid + H2O (R10224, EC 1.13.12.20)
  7 Malonyl-CoA + Hexanoyl-[acp] <=> 7 CoA + Norsolorinic acid anthrone + Acyl-carrier protein + 7 CO2 + 2 H2O (R10239, EC 2.3.1.221)

Pathways
  Aflatoxin biosynthesis (map00254)
  Metabolic pathways (map01100)
  Biosynthesis of secondary metabolites (map01110)

Modules
  Aflatoxin biosynthesis, malonyl-CoA => aflatoxin B1 (M00937)

Cross-references
  PubChem: 163312190
